Pathway figure: SCD-associated oxidative stress pathways and antioxidant systems
Paper: Decoding the role of SOD2 in sickle cell disease. Atinuke M. Dosunmu-Ogunbi, et al. Blood Adv. 2019 Sep 10;3(17):2679-2687. PMC6737422, F1
Automatic matches of the figure's words to Homo sapiens gene names (unchecked): SOD3, NOX4, SOD1, NOX5, CAT, SOD2, TLR4, FES

Caption: Schematic of SCD-associated oxidative stress pathways and antioxidant systems. In the intravascular space, sickled RBCs undergo hemolysis, releasing hemoglobin (Hb) and heme. Hemoglobin reacts with (1) NO·, forming nitrate (NO3−), and (2) hydrogen peroxide (H2O2), producing hydroxyl radical (−OH). Endothelial-bound xanthine oxidase (XO) generates superoxide (O2·−) and H2O2. Free heme binds to Toll-like receptor 4 (TLR4) producing reactive species through the activation of the NFκB pathway. SOD3 is found in the extracellular compartment and converts O2·− to H2O2. In the endothelial cell (EC) cytoplasm, endothelial NO synthase (eNOS) uncoupling and NADPH oxidase 2 (Nox2), Nox4, and Nox5 produce O2·−, which is dismutated by SOD1. eNOS normally generates NO·, which is capable of reacting with O2·− to form peroxynitrite (ONOO−). In the mitochondrial matrix, electrons leaked from complexes I and III of the respiratory chain react with oxygen (O2), forming O2·−. SOD2 dismutates O2·− to H2O2, which is further broken down to water by catalase (CAT). SOD2 expression and activity is maintained at a precise balance. Overexpression of SOD2 decreases O2·− levels and increases H2O2 levels, which are then free to oxidize protein thiols. SOD2 underexpression or dysfunction increases O2·− levels, increasing nitration and oxidation of iron sulfur clusters and decreasing metabolism and adenosine triphosphate (ATP) production.
